Reaction catalysed:
- 3alpha(S)-strictosidine + H2O = strictosidine aglycone + D-glucose
Rhea reactions: 3alpha(S)-strictosidine + H2O = strictosidine aglycone + D-glucose (RHEA:12917)
Pathways recorded on its proteins:
- Alkaloid biosynthesis (1)
- Alkaloid biosynthesis; ajmaline biosynthesis (1)

Swiss-Prot proteins (2 in 2 organisms):
- Carapichea ipecacuanha (Ipecac) (Callicocca ipecacuanha): GLU1 (B6ZKM3)
- Rauvolfia serpentina (Serpentine wood) (Ophioxylon serpentinum): SGR1 (Q8GU20)

This is EC 3.2.1.105, 3alpha(S)-strictosidine beta-glucosidase.
Other names: strictosidine beta-glucosidase
Class: Hydrolases (EC 3.-.-.-) > Glycosylases (EC 3.2.-.-) > Glycosidases, i.e. enzymes hydrolyzing O- and S-glycosyl compounds (EC 3.2.1.-)
Comments:
- Does not act on a number of closely related glycosides.
- Strictosidine is a precursor of indole alkaloids.
